A glycan

[Properties]
* Mass: 1656.5
* Composition: (Gal)3 (Glc)1 (GlcNAc)2 (LFuc)2 (Neu5Ac)1

The glycan described above: (Gal)3 (Glc)1 (GlcNAc)2 (LFuc)2 (Neu5Ac)1
KEGG glycan G04608

[Cross-references]
* CCSD
* GlyTouCan: G07467EB
* JCGGDB: JCGG-STR011084
